Pathway: pyridoxine 5'-phosphate biosynthesis
Organism: Rhizobium meliloti (strain 1021) (Ensifer meliloti) (Sinorhizobium meliloti)

Class: Cofactor biosynthesis

Sub-pathway: pyridoxine 5'-phosphate from D-erythrose 4-phosphate
Step 4 of 5: Putative 4-hydroxythreonine-4-phosphate dehydrogenase 2, gene RB1464, UniProt Q92TP3, EC 1.1.1.262
  4-(phosphooxy)-L-threonine + NAD(+) = 3-amino-2-oxopropyl phosphate + CO2 + NADH [RHEA:32275]
  Cofactors: Zn(2+), Mg(2+), Co(2+)
  Location: Cytoplasm
  Function: Catalyzes the NAD(P)-dependent oxidation of 4-(phosphooxy)-L-threonine (HTP) into 2-amino-3-oxo-4-(phosphooxy)butyric acid which spontaneously decarboxylates to form 3-amino-2-oxopropyl phosphate (AHAP).
  Evidence for the pathway: by similarity
Step 4 of 5: 4-hydroxythreonine-4-phosphate dehydrogenase, gene pdxA (R01150), UniProt Q92QZ0, EC 1.1.1.262
  4-(phosphooxy)-L-threonine + NAD(+) = 3-amino-2-oxopropyl phosphate + CO2 + NADH [RHEA:32275]
  Cofactors: Zn(2+), Mg(2+), Co(2+)
  Location: Cytoplasm
  Evidence for the pathway: by sequence model
Step 5 of 5: Pyridoxine 5'-phosphate synthase, gene pdxJ (R02086), UniProt Q92NT6, EC 2.6.99.2
  3-amino-2-oxopropyl phosphate + 1-deoxy-D-xylulose 5-phosphate = pyridoxine 5'-phosphate + phosphate + 2 H2O + H(+) [RHEA:15265]
  Location: Cytoplasm
  Function: Catalyzes the complicated ring closure reaction between the two acyclic compounds 1-deoxy-D-xylulose-5-phosphate (DXP) and 3-amino-2-oxopropyl phosphate (1-amino-acetone-3-phosphate or AAP) to form pyridoxine 5'-phosphate (PNP) and inorganic phosphate.
  Evidence for the pathway: by sequence model
